Exosomes: Emerging Cell-Free Based Therapeutics in Dermatologic Diseases
Exosomes: Emerging Cell-Free Based Therapeutics in Dermatologic Diseases. Hui Shi, et al. Front Cell Dev Biol. 2021;9:736022. PMC8553038, F2

Main composition of exosomes and their functions on skin injuries. Despite the different origin and mode of biogenesis, exosomes display a similar appearance, and common composition. Exosomes are featured by tetraspanins, receptors or cell-type specific proteins, lipids, adherin proteins, intracellular trafficking proteins. Deep analysis of extracellular vesicle composition reveal that they convey various cargoes, including nucleic acids, proteins (biogenesis elements, chaperones and signaling pathway molecules) and lipids, which all vary widely between cells and conditions. The vast information will directly affect the fate and function of exosomes in skin injuries. Exosomes participate in multiple cutaneous diseases including laceration, burn, aging, diabetic wound healing, scar formation, skin autoimmune disease and skin cancers, through different biological pathways.

Text mining of the figure suggests these Homo sapiens genes: CD151, CD9, CD63, CD81, TSPAN6, TSPAN8, CXCR4, GAPDH, TSG101, CTNNB1, WNT5A, WNT4, WNT11, STAT3, MMP2, MMP9, MIR221, SIRT1, PTEN, SMAD2
